nutrient deprivation
Signalling relations curated in SPIKE. Organism: Homo sapiens.

- Downstream: nutrient deprivation inhibits (-) RAG by indirect, acting on RRAGC [Sancak 2008, PMID 18497260] [Kim 2008, PMID 18604198]